MNXR178340: RXN-9324.c

Reaction: 5,8-dihydroxypsoralen = 5-hydroxyxanthotoxin + a demethylated methyl acceptor
Not balanced or not checked.
Compounds:
- 5,8-dihydroxypsoralen (MNXM487537; seedM:cpd28800)
- 5-hydroxyxanthotoxin (MNXM5557; chebi:78326), C12H7O5, charge -1, SMILES COC1=C2OC(=O)C=CC2=C([O-])C2=C1OC=C2
- a demethylated methyl acceptor (MNXM96057; metacycM:Demethylated-methyl-acceptors), H4*, charge 0, SMILES [H][*]([H])([H])[H]

The same reaction in each source database:
- ModelSEED rxn28479 (RXN-9324.c): 5,8-dihydroxypsoralen = 5-Hydroxyxanthotoxin + Demethylated-methyl-acceptors
